Pathway figure: A proposed metabolic schema for cells of the SAR202 clade
Paper: SAR202 Genomes from the Dark Ocean Predict Pathways for the Oxidation of Recalcitrant Dissolved Organic Matter. Zachary Landry, et al. mBio. 2017 Mar-Apr;8(2):e00413-17. PMC5395668, F4

Caption: A proposed metabolic schema for cells of the SAR202 clade. Oxidative enzymes encoded in the SAR202 genomes provide semispecific initial oxidation of heterogenous recalcitrant DOM on the cell surface or upon initial transport of these compounds into the cell. Carboxylate degradation products are ligated into a pool of CoA-linked substrates via acyl-CoA transferases. CoA-linked substrates move to the beta- and possibly alpha-oxidation pathways. Partial degradation products of fatty acids and substituted alkanes released from the partial oxidation of recalcitrant DOM may provide intermediates for absorption via the 3-hydroxypropionate cycle (3HPC). Incompletely degraded substrates may be substituted for more active substrates using acyl-CoA transferase activity, with released products being exported from the cell via a number of MFS1 transport proteins with documented promiscuous transport activities, thus contributing to a more refractory environmental pool of marine dissolved organic matter. 3HPC pathway gaps for which no suitable gene candidates were found in the draft genomes are marked in red. While it is uncertain as to whether the enzymes of the 3HPC shown here participate in carbon fixation, even an incomplete 3HPC could provide a means of assimilating a number of small carbon intermediates into central metabolism. Several mechanisms for cleavage of sulfite from sulfur and organosulfur compounds are encoded by the genome and may provide a source of sulfur for growth or a substrate for sulfite oxidase.
